Target: UQCRQ
Organism: Homo sapiens
Identifier: O14949
Protein name: Cytochrome b-c1 complex subunit 8

Regulation collected from pathway and interaction resources:
1. CREB1 (Cyclic AMP-responsive element-binding protein 1) induces transcription of UQCRQ [IntAct; PMID 24315104]
2. NCOR1 (Nuclear receptor corepressor 1) induces transcription of UQCRQ [IntAct; PMID 24315104]
3. STAT1 (Signal transducer and activator of transcription 1-alpha/beta) induces transcription of UQCRQ [ORegAnno, DoRothEA confidence D; PMID 22951020]
4. Binding partners, no direction known: ERCC8 [HPRD, SPIKE; PMID 16169070]; POLR2M [HPRD, SPIKE; PMID 16169070]; POLR2M [HPRD, SPIKE; PMID 16169070]

Intercellular roles and location: intracellular, transmembrane, transmembrane predicted